CTP:formate 2'-oxidoreductase
KEGG reaction R11636

[Equation]
CTP + Formate <=> dCTP + CO2 + H2O

[Compounds]
- H2O (C00001, H2O)
- CO2 (C00011, CO2)
- Formate (C00058, CH2O2)
- CTP (C00063, C9H16N3O14P3)
- dCTP (C00458, C9H16N3O13P3)

[Substrate-product pairs]
- CTP / dCTP (RC00613)

[Pathways]
- Pyrimidine metabolism (map00240)
- Metabolic pathways (map01100)
- Nucleotide metabolism (map01232)

[Enzymes]
- ribonucleoside-triphosphate reductase (formate) (EC 1.1.98.6)

[Orthologs]
- ribonucleoside-triphosphate reductase (formate) (nrdD, K21636): E. coli nrdD

[Cross-references]
- RHEA: 51623
